MNXR172345: meprin A

Reaction: Ser-Pro-Phe-Arg + Arg-Pro-Gly-Phe = Arg-Pro-Gly-Phe-Ser-Pro-Phe-Arg + H2O
Not balanced or not checked.
Compounds:
- Ser-Pro-Phe-Arg (MNXM1099783; sabiorkM:30286)
- Arg-Pro-Gly-Phe (MNXM1099807; sabiorkM:30314)
- Arg-Pro-Gly-Phe-Ser-Pro-Phe-Arg (MNXM1099808; sabiorkM:30315)
- H2O (WATER; mnx:WATER), H2O, charge 0, SMILES [H]O[H]
EC numbers: 3.4.24.18 (meprin A)

The same reaction in each source database:
- SABIO-RK 14486: H2O + Arg-Pro-Gly-Phe-Ser-Pro-Phe-Arg = Ser-Pro-Phe-Arg + Arg-Pro-Gly-Phe
